Organism: Mus musculus

Receptors in cell-cell communication lists:
1. Il15ra (Interleukin-15 receptor subunit alpha): listed by Baccin 2020, Cain 2020, CellTalkDB, ConnectomeDB2025, NicheNet v1, OmniPath ligrecextra, Skelly 2018, Yuzwa 2016; inferred from the human pair; stimulation; Interleukin; secreted ligand; curators' verdict: correct; PMID 12453470, 15265897, 16284400, 17145710, 7641685, 8530383, 10903799, 19710453, 17643103, 17709786, 23104097, 23331499
2. Il2rb (Interleukin-2 receptor subunit beta): listed by Baccin 2020, Cain 2020, CellTalkDB, ConnectomeDB2025, NicheNet v1, OmniPath ligrecextra, Skelly 2018, Yuzwa 2016; inferred from the human pair; stimulation; Interleukin; secreted ligand; curators' verdict: correct; PMID 28507024, 8026467, 9176231, 15265897, 16189514, 23104097, 10903799, 19710453, 25416956, 8178155
3. Il2rg (Cytokine receptor common subunit gamma): listed by Baccin 2020, Cain 2020, CellTalkDB, ConnectomeDB2025, Ding 2016, NicheNet v1, OmniPath ligrecextra, Yuzwa 2016; inferred from the human pair; stimulation; Interleukin; secreted ligand; curators' verdict: correct; PMID 7759955, 8734356, 28507024, 8568232, 8178155, 15265897, 16189514, 78568232, 11418623, 19710453, 10903799, 23104097, 1526589, 9371812, 8026467
4. Il2ra (Interleukin-2 receptor subunit alpha): listed by Baccin 2020, Cain 2020, CellTalkDB, LIANA mouse consensus, OmniPath ligrecextra, Skelly 2018; Interleukin; secreted ligand; curators' verdict: incorrect; PMID 7759955, 7641685, 8734356
5. Il15ra+Il2rb+Il2rg: listed by CellChatDB v2, LIANA mouse consensus; IL2 signalling; secreted signaling; KEGG: mmu04060
6. Il11ra1 (Interleukin-11 receptor subunit alpha-1): listed by CellTalkDB; PMID 15499555
7. Inpp5k (Inositol polyphosphate 5-phosphatase K): listed by NicheNet v1; predicted

Ligand: Il15
Protein name: Interleukin-15